Ligand: Npb
Organism: Mus musculus
Protein name: Neuropeptide B

Receptors in cell-cell communication lists:
1. Npbwr1 (Neuropeptides B/W receptor type 1): listed by Baccin 2020, Cain 2020, CellChatDB v2, CellTalkDB, ConnectomeDB2025, LIANA mouse consensus, NicheNet v1, Skelly 2018; NPW-B signalling; secreted signaling; KEGG: mmu04080; inferred from the human pair; secreted ligand; curators' verdict: not expressed; PMID 27140610, 12118011, 12401809
2. Mtnr1a (Melatonin receptor type 1A): listed by LIANA mouse consensus, NicheNet v1; predicted
3. Ackr3 (Atypical chemokine receptor 3): listed by NicheNet v1; predicted
4. Adra2a (Alpha-2A adrenergic receptor): listed by LIANA mouse consensus
5. Agtr2 (Type-2 angiotensin II receptor): listed by NicheNet v1; predicted
6. Aplnr (Apelin receptor): listed by NicheNet v1; predicted
7. Bdkrb1 (B1 bradykinin receptor): listed by NicheNet v1; predicted
8. Bdkrb2 (B2 bradykinin receptor): listed by NicheNet v1; predicted
9. C3ar1 (C3a anaphylatoxin chemotactic receptor): listed by NicheNet v1; predicted
10. C5ar1 (C5a anaphylatoxin chemotactic receptor 1): listed by NicheNet v1; predicted
11. Ccr1 (C-C chemokine receptor type 1): listed by NicheNet v1; predicted
12. Ccr10 (C-C chemokine receptor type 10): listed by NicheNet v1; predicted
13. Ccr2 (C-C chemokine receptor type 2): listed by NicheNet v1; predicted
14. Ccr3 (Probable C-C chemokine receptor type 3): listed by NicheNet v1; predicted
15. Ccr4 (C-C chemokine receptor type 4): listed by NicheNet v1; predicted
16. Ccr5 (C-C chemokine receptor type 5): listed by NicheNet v1; predicted
17. Ccr6 (C-C chemokine receptor type 6): listed by NicheNet v1; predicted
18. Ccr7 (C-C chemokine receptor type 7): listed by NicheNet v1; predicted
19. Ccr8 (C-C chemokine receptor type 8): listed by NicheNet v1; predicted
20. Ccr9 (C-C chemokine receptor type 9): listed by NicheNet v1; predicted
21. Cxcr1 (C-X-C chemokine receptor type 1): listed by NicheNet v1; predicted
22. Cxcr2 (C-X-C chemokine receptor type 2): listed by NicheNet v1; predicted
23. Cxcr3 (C-X-C chemokine receptor type 3): listed by NicheNet v1; predicted
24. Cxcr4 (C-X-C chemokine receptor type 4): listed by NicheNet v1; predicted
25. Cxcr5 (C-X-C chemokine receptor type 5): listed by NicheNet v1; predicted
26. Cxcr6 (C-X-C chemokine receptor type 6): listed by NicheNet v1; predicted
27. Fpr1 (N-formyl peptide receptor 1): listed by NicheNet v1; predicted
28. Fpr2 (Formyl peptide receptor 2): listed by NicheNet v1; predicted
29. Galr1 (Galanin receptor type 1): listed by NicheNet v1; predicted
30. Galr2 (Galanin receptor type 2): listed by NicheNet v1; predicted
31. Galr3 (Galanin receptor type 3): listed by NicheNet v1; predicted
32. Grm4 (Metabotropic glutamate receptor 4): listed by NicheNet v1; predicted
33. Grm7 (Metabotropic glutamate receptor 7): listed by LIANA mouse consensus
34. Hrh3 (Histamine H3 receptor): listed by NicheNet v1; predicted
35. Hrh4 (Histamine H4 receptor): listed by NicheNet v1; predicted
36. Htr1a (5-hydroxytryptamine receptor 1A): listed by NicheNet v1; predicted
37. Htr1b (5-hydroxytryptamine receptor 1B): listed by NicheNet v1; predicted
38. Htr1d (5-hydroxytryptamine receptor 1D): listed by NicheNet v1; predicted
39. Htr1f (5-hydroxytryptamine receptor 1F): listed by NicheNet v1; predicted
40. Htr5a (5-hydroxytryptamine receptor 5A): listed by NicheNet v1; predicted
41. Lpar1 (Lysophosphatidic acid receptor 1): listed by NicheNet v1; predicted
42. Lpar2 (Lysophosphatidic acid receptor 2): listed by NicheNet v1; predicted
43. Mchr1 (Melanin-concentrating hormone receptor 1): listed by NicheNet v1; predicted
44. Mtnr1b (Melatonin receptor type 1B): listed by NicheNet v1; predicted
45. NPBW2: listed by Yuzwa 2016
46. Nmur1 (Neuromedin-U receptor 1): listed by NicheNet v1; predicted
47. Nmur2 (Neuromedin-U receptor 2): listed by NicheNet v1; predicted
48. Npy1r (Neuropeptide Y receptor type 1): listed by NicheNet v1; predicted
49. Npy2r (Neuropeptide Y receptor type 2): listed by NicheNet v1; predicted
50. Npy4r (Neuropeptide Y receptor type 4): listed by NicheNet v1; predicted
51. Npy5r (Neuropeptide Y receptor type 5): listed by NicheNet v1; predicted
52. Oprd1 (Delta-type opioid receptor): listed by NicheNet v1; predicted
53. Oprk1 (Kappa-type opioid receptor): listed by NicheNet v1; predicted
54. Oprl1 (Nociceptin receptor): listed by NicheNet v1; predicted
55. Oprm1 (Mu-type opioid receptor): listed by NicheNet v1; predicted
56. P2ry14 (P2Y purinoceptor 14): listed by NicheNet v1; predicted
57. Ptgdr2 (Prostaglandin D2 receptor 2): listed by NicheNet v1; predicted
58. Rxfp3 (Relaxin-3 receptor 1): listed by NicheNet v1; predicted
59. Rxfp4 (Relaxin-3 receptor 2): listed by NicheNet v1; predicted
60. Sstr1 (Somatostatin receptor type 1): listed by NicheNet v1; predicted
61. Sstr2 (Somatostatin receptor type 2): listed by NicheNet v1; predicted
62. Sstr3 (Somatostatin receptor type 3): listed by NicheNet v1; predicted
63. Sstr4 (Somatostatin receptor type 4): listed by NicheNet v1; predicted
64. Sstr5 (Somatostatin receptor type 5): listed by NicheNet v1; predicted